FXYD3 (FXYD domain containing ion transport regulator 3)
Signalling relations curated in SPIKE. Organism: Homo sapiens.

Interacts with: NR4A1 (IP) [PMID 16169070, 16713569]; SERBP1 (Y2H) [PMID 16169070, 17145710]; FBXL12 (IP) [PMID 16169070]